1,2-dihydroxynaphthalene
organism not stated, Comparative Toxicogenomics Database, MeSH C050642

Interactions in context:
- TYR protein results in increased oxidation of 1,2-dihydroxynaphthalene (PMID 17224140)
